Pathway: lipopolysaccharide biosynthesis
Organism: Vibrio atlanticus (strain LGP32) (Vibrio splendidus (strain Mel32))

Class: Bacterial outer membrane biogenesis

Member: 2-dehydro-3-deoxyphosphooctonate aldolase, gene kdsA (VS_0756), UniProt B7VKH7, EC 2.5.1.55
  D-arabinose 5-phosphate + phosphoenolpyruvate + H2O = 3-deoxy-alpha-D-manno-2-octulosonate-8-phosphate + phosphate [RHEA:14053]
  Location: Cytoplasm
  Evidence for the pathway: by sequence model
